Pathway figure: Synthetic pathway to obtain compounds 4 and 5
Paper: Synthesis of Novel Tryptamine Derivatives and Their Biological Activity as Antitumor Agents. Giorgia Simonetti, et al. Molecules. 2021 Feb;26(3):683. PMC7865355, SF1
